PRP4K: pathway-derived functional interactions
Reactome functional interaction network. Organism: Homo sapiens.

PRP4K acts on [catalysis, shared input] ACIN1, BUD13, MFAP1, PNN, PQBP1, PRPF38A, RBMX2, RNPS1, SAP18, SNIP1, UBL5, WBP11, WBP4, ZMAT2.
PRP4K is functionally linked, without direction, to [same complex, shared input] ALYREF, CDC40, CHERP, DDX23, DDX39B, DDX42, DDX46, DDX5, DHX15, DHX9, EFTUD2, FUS, GTF2F1, GTF2F2, HNRNPA1, HNRNPA2B1, HNRNPA3, HNRNPC, HNRNPD, HNRNPF, HNRNPH1, HNRNPH2, HNRNPK, HNRNPL, HNRNPM, HNRNPR, HNRNPU, IK, LSM2, LSM3, LSM4, LSM5, LSM6, LSM7, LSM8, MTREX, NCBP1, NCBP2, PCBP1, PCBP2, PHF5A, POLR2A, POLR2B, POLR2C, POLR2D, POLR2E, POLR2F, POLR2G, POLR2H, POLR2I, POLR2J, POLR2K, POLR2L, PPIH, PRPF3, PRPF31, PRPF4, PRPF40A, PRPF6, PRPF8, PTBP1, PUF60, RBM10, RBM17, RBM25, RBM39, RBM42, RBM5, RBMX, SART1, SF3A1, SF3A2, SF3A3, SF3B1, SF3B2, SF3B3, SF3B4, SF3B5, SF3B6, SMNDC1, SMU1, SNRNP200, SNRNP27, SNRNP40, SNRNP70, SNRPA, SNRPA1, SNRPB, SNRPB2, SNRPC, SNRPD1, SNRPD2, SNRPD3, SNRPE, SNRPF, SNRPG, SNRPN, SNU13, SRRM1, SRRM2, SRRT, SRSF1, SRSF10, SRSF11, SRSF12, SRSF2, SRSF3, SRSF4, SRSF5, SRSF6, SRSF7, SRSF8, SRSF9, TCERG1, TRA2B, TXNL4A, U2AF1, U2AF1L4, U2AF2, U2SURP, USP39, YBX1.
PRP4K is functionally linked, without direction, to [shared input] CCAR1, DNAJC8, HTATSF1, PPP1R8, SUGP1.